# T-box(Asp) regulon

Organism: Oceanobacillus iheyensis HTE831
Source: RegPrecise 3
Regulator type: RNA regulatory element
Size: 2 genes in 1 operons
Method: comparative genomics reconstruction; positions are relative to the first gene's start codon

Regulated operons:
- hisS-aspS. Element: CGTACAACCGTTGAA... at -281 (score 128.3). Genes: hisS (OB2020): Histidyl-tRNA synthetase (EC 6.1.1.21); aspS (OB2019): Aspartyl-tRNA synthetase (EC 6.1.1.12).

Biological process: Amino acid metabolism
Effector: Asp-tRNA
Regulator family: RF00230
Regulog: T-box(Asp) - Bacillales
